Simplified hypothetical kratom alkaloid biosynthesis pathway compiled from multiple studies (Charoonratana et al
UV-B and far-red light shape morphological and phytochemical responses in kratom. Mengzi Zhang, et al. Front Plant Sci. 2026 May 29;17(NA). PMC13259777, F4

A simplified hypothetical kratom alkaloid biosynthesis pathway compiled from multiple studies (Charoonratana et al., 2013; Zhu et al., 2014; Pan et al., 2016; Kim et al., 2023; Schotte et al., 2023; Ramos-Valdivia and Cerda-García-Rojas, 2024; Laforest et al., 2025)
